Organism: Homo sapiens

## Subunits
B-cell lymphoma 6 protein (BCL6, UniProt P41182). Transcriptional repressor mainly required for germinal center (GC) formation and antibody affinity maturation which has different mechanisms of action specific to the lineage and biological functions. Forms complexes with different corepressors and histone deacetylases to repress the transcriptional expression of different subsets of target genes. Represses its target genes by binding directly to the DNA sequence 5'-TTCCTAGAA-3' (BCL6-binding site) or indirectly by repressing the transcriptional activity of transcription factors. In GC B-cells, represses genes that function in differentiation, inflammation, apoptosis and cell cycle control, also autoregulates its transcriptional expression and up-regulates, indirectly, the expression of some genes important for GC reactions, such as AICDA, through the repression of microRNAs expression, like miR155. An important function is to allow GC B-cells to proliferate very rapidly in response to T-cell dependent antigens and tolerate the physiological DNA breaks required for immunglobulin class switch recombination and somatic hypermutation without inducing a p53/TP53-dependent apoptotic response. In follicular helper CD4(+) T-cells (T(FH) cells), promotes the expression of T(FH)-related genes but inhibits the differentiation of T(H)1, T(H)2 and T(H)17 cells. Also required for the establishment and maintenance of immunological memory for both T- and B-cells. Suppresses macrophage proliferation through competition with STAT5 for STAT-binding motifs binding on certain target genes, such as CCL2 and CCND2. In response to genotoxic stress, controls cell cycle arrest in GC B-cells in both p53/TP53-dependedent and -independent manners. Besides, also controls neurogenesis through the alteration of the composition of NOTCH-dependent transcriptional complexes at selective NOTCH targets, such as HES5, including the recruitment of the deacetylase SIRT1 and resulting in an epigenetic silencing leading to neuronal differentiation.
Histone deacetylase 7 (HDAC7, UniProt Q8WUI4), EC 3.5.1.98. Responsible for the deacetylation of lysine residues on the N-terminal part of the core histones (H2A, H2B, H3 and H4). Histone deacetylation gives a tag for epigenetic repression and plays an important role in transcriptional regulation, cell cycle progression and developmental events. Histone deacetylases act via the formation of large multiprotein complexes. Involved in muscle maturation by repressing transcription of myocyte enhancer factors such as MEF2A, MEF2B and MEF2C. During muscle differentiation, it shuttles into the cytoplasm, allowing the expression of myocyte enhancer factors (By similarity). May be involved in Epstein-Barr virus (EBV) latency, possibly by repressing the viral BZLF1 gene. Positively regulates the transcriptional repressor activity of FOXP3 (PubMed:17360565).

Enzyme or complex: BCL6-HDAC7 complex